Ligand: IL26
Organism: Homo sapiens
Protein name: Interleukin-26

Receptors in cell-cell communication lists:
IL20RA (Interleukin-20 receptor subunit alpha): listed by CellTalkDB, ConnectomeDB2025, LRdb, NicheNet v2, OmniPath ligrecextra, Qiao 2014, Ramilowski 2015, connectomeDB2020, iTALK; secreted ligand; putative; stimulation; cytokine; PMID 14764663, 15178681, 17208301, 23106140, 23331499
IL10RB+IL20RA: listed by CellChatDB (via LIANA), CellPhoneDB (via LIANA), Cellinker (via LIANA), ICELLNET (via LIANA), LIANA consensus, OmniPath ligrecextra; PMID 14764663
IL10RB (Interleukin-10 receptor subunit beta): listed by CellTalkDB, ConnectomeDB2025, LRdb, NicheNet v2, OmniPath ligrecextra; stimulation; PMID 14764663, 17208301, 23106140, 23331499
IL20RA+IL10RB: listed by CellChatDB v2, CellPhoneDB v5, ICELLNET v2; IL10 signalling; secreted signaling; KEGG: hsa04060; Signaling by Interleukin; ligand-receptor; Cytokine: type 2; PMID 25421700, 14764663
IL20RB (Interleukin-20 receptor subunit beta): listed by LIANA consensus, NicheNet v2, connectomeDB2020; secreted ligand; PMID 14764663